SU 5402
organism not stated, Comparative Toxicogenomics Database, MeSH C105686

SU 5402 results in decreased activity of protein:
- FGFR2, KDR (PMID 21517068)
- FGFR1 (PMID 12704805)
- FGFR3 (PMID 15514005)
